Bile Acid Biosynthesis in an unnamed organism
Subsystem of Jerby2010_Liver_Metabolism (BioModels MODEL1009150002), a genome-scale metabolic model of an unnamed organism. It holds 37 reactions and 17 genes.

1. cytochrome P450, family 7, subfamily A, polypeptide 1, EC 1.14.13.17
   Cholesterol + H+ + NADPH + O2 -> H2O + NADP+ + 7 alpha-Hydroxycholesterol  (endoplasmic_reticulum)
   Genes: 1581.1

2. hydroxy-delta-5-steroid dehydrogenase, 3 beta- and steroid delta-isomerase 7, EC 1.1.1.181
   NAD+ + 7 alpha-Hydroxycholesterol -> H+ + NADH + 7alpha-Hydroxycholest-4-en-3-one  (endoplasmic_reticulum)
   Genes: 80270.1

3. sterol 12-alpha-hydroxylase, EC 1.14.13.95
   H+ + NADPH + O2 + 7alpha-Hydroxycholest-4-en-3-one -> H2O + NADP+ + 7alpha,12alpha-Dihydroxycholest-4-en-3-one  (endoplasmic_reticulum)
   Genes: 1582.1

4. sterol 12-alpha-hydroxylase (nadh)
   H+ + NADH + O2 + 7alpha-Hydroxycholest-4-en-3-one -> H2O + NAD+ + 7alpha,12alpha-Dihydroxycholest-4-en-3-one  (endoplasmic_reticulum)
   Genes: 1582.1

5. hydroxy-delta-5-steroid dehydrogenase, 3 beta- and steroid delta-isomerase 7, EC 1.1.1.181
   NADP+ + 7 alpha-Hydroxycholesterol -> H+ + NADPH + 7alpha-Hydroxycholest-4-en-3-one  (endoplasmic_reticulum)
   Genes: 80270.1

6. oxysterol 7alpha-hydroxylase, EC 1.14.13.17
   H+ + NADPH + O2 + 27-Hydroxycholesterol -> H2O + NADP+ + 7-alpha,27-Dihydroxycholesterol  (endoplasmic_reticulum)
   Genes: 9420.1

7. aldo-keto reductase family 1, member D1 (delta 4-3-ketosteroid-5-beta-reductase), EC 1.3.99.6
   H+ + NADPH + 7alpha-Hydroxycholest-4-en-3-one -> NADP+ + 7alpha-Hydroxy-5beta-cholestan-3-one  (cytoplasm)
   Genes: 6718.1

8. aldo-keto reductase family 1, member C4 (chlordecone reductase; 3-alpha hydroxysteroid dehydrogenase, type I; dihydrodiol dehydrogenase 4), EC 1.1.1.50
   H+ + NADH + 7alpha-Hydroxy-5beta-cholestan-3-one -> NAD+ + 3alpha,7alpha-Dihydroxy-5beta-cholestane  (cytoplasm)
   Genes: 1109.1

9. 5-beta-cholestane-3-alpha,7-alpha,12-alpha-triol 27-hydroxylase, EC 1.14.13.15
   H+ + NADPH + O2 + 3alpha,7alpha,12alpha-Trihydroxy-5beta-cholestane -> H2O + NADP+ + 3alpha,7alpha,12alpha,26-Tetrahydroxy-5beta-cholestane  (mitochondrion)
   Genes: 1593.1

10. 5-beta-cholestane-3-alpha,7-alpha,12-alpha-triol 27-hydroxylase
   NADP+ + 3alpha,7alpha,12alpha,26-Tetrahydroxy-5beta-cholestane -> H+ + NADPH + 3alpha,7alpha,12alpha-Trihydroxy-5beta-cholestan-26-al  (mitochondrion)
   Genes: 1593.1

11. 5-beta-cholestane-3-alpha,7-alpha,12-alpha-triol 27-hydroxylase, EC 1.14.13.15
   NADPH + O2 + 3alpha,7alpha,12alpha-Trihydroxy-5beta-cholestan-26-al -> H2O + NADP+ + 3alpha,7alpha,12alpha-Trihydroxy-5beta-cholestanoate  (mitochondrion)
   Genes: 1593.1

12. Cytochrome P450 27, EC 1.14.13.15
   Cholesterol + H+ + NADPH + O2 -> H2O + NADP+ + 27-Hydroxycholesterol  (mitochondrion)
   Genes: 1593.1

13. cholesterol 25-hydroxylase
   Cholesterol + H+ + NADPH + O2 -> H2O + NADP+ + 25-Hydroxycholesterol  (endoplasmic_reticulum)
   Genes: 9023.1

14. oxysterol 7alpha-hydroxylase, EC 1.14.13.100
   H+ + NADPH + O2 + 25-Hydroxycholesterol -> H2O + NADP+ + 7-alpha,25-Dihydroxycholesterol  (endoplasmic_reticulum)
   Genes: 9420.1

15. Very-long-chain-fatty-acid-CoA ligase, EC 6.2.1.7
   ATP + CoA + 3alpha,7alpha-Dihydroxy-5beta-cholestanate -> AMP + 3alpha,7alpha-Dihydroxy-5beta-cholestanoyl-CoA + Diphosphate  (peroxisome)
   Genes: 11001.1

16. alpha-methylacyl-CoA racemase (reductase)
   3alpha,7alpha-Dihydroxy-5beta-cholestanoyl-CoA + 0.5 O2 -> 3alpha,7alpha-Dihydroxy-5beta-cholest-24-enoyl-CoA + H2O  (peroxisome)
   Genes: (23600.1) or (23600.2)

17. acyl-Coenzyme A oxidase 2, branched chain
   3alpha,7alpha-Dihydroxy-5beta-cholest-24-enoyl-CoA + FADH2 + 0.5 O2 -> FAD + 3alpha,7alpha,24-Trihydroxy-5beta-cholestanoyl-CoA  (peroxisome)
   Genes: 8309.1

18. hydroxysteroid (17-beta) dehydrogenase 4
   H+ + NADPH + O2 + 3alpha,7alpha,24-Trihydroxy-5beta-cholestanoyl-CoA -> 3alpha,7alpha,12alpha,26-Tetrahydroxy-5beta-cholestane + 2 H2O + NADP+  (peroxisome)
   Genes: 3295.1

19. peroxisomal thiolase 2
   CoA + 3alpha,7alpha,12alpha,26-Tetrahydroxy-5beta-cholestane -> Chenodeoxyglycocholoyl-CoA + Propanoyl-CoA  (peroxisome)
   Genes: 6342.1

20. bile acid Coenzyme A: amino acid N-acyltransferase, EC 2.3.1.65
   Chenodeoxyglycocholoyl-CoA + Glycine -> CoA + Chenodeoxyglycocholate  (peroxisome)
   Genes: 570.1

21. peroxisomal thiolase 2
   CoA + 3alpha,7alpha-Dihydroxy-5beta-cholestanoyl-CoA + O2 -> chenodeoxycholoyl coenzyme a + H2O + Propanoyl-CoA  (peroxisome)
   Genes: 6342.1

22. bile acid Coenzyme A: amino acid N-acyltransferase, EC 2.3.1.65
   chenodeoxycholoyl coenzyme a + Glycine -> CoA + glycochenodeoxycholate  (peroxisome)
   Genes: 570.1

23. bile acid Coenzyme A: amino acid N-acyltransferase, EC 2.3.1.65
   chenodeoxycholoyl coenzyme a + Taurine -> CoA + taurochenodeoxycholate  (peroxisome)
   Genes: 570.1

24. Very-long-chain-fatty-acid-CoA ligase, EC 6.2.1.7
   ATP + CoA + 3alpha,7alpha,12alpha-Trihydroxy-5beta-cholestanoate -> AMP + 3alpha,7alpha,12alpha-Trihydroxy-5beta-cholestanoyl-CoA + Diphosphate  (peroxisome)
   Genes: 11001.1

25. alpha-methylacyl-CoA racemase
   3alpha,7alpha,12alpha-Trihydroxy-5beta-cholestanoyl-CoA -> 3alpha,7alpha,12alpha-Trihydroxy-5beta-cholestanoyl-CoA(S)  (peroxisome)
   Genes: (23600.1) or (23600.2)

26. acyl-Coenzyme A oxidase 2, branched chain
   3alpha,7alpha,12alpha-Trihydroxy-5beta-cholestanoyl-CoA(S) + FADH2 + O2 -> 3alpha,7alpha,12alpha-Trihydroxy-5beta-cholest-24-enoyl-CoA + FAD + 2 H2O  (peroxisome)
   Genes: 8309.1

27. hydroxysteroid (17-beta) dehydrogenase 4
   3alpha,7alpha,12alpha-Trihydroxy-5beta-cholest-24-enoyl-CoA + H+ + NADPH + O2 -> 3alpha,7alpha,12alpha-Trihydroxy-5beta-24-oxocholestanoyl-CoA + H2O + NADP+  (peroxisome)
   Genes: 3295.1

28. peroxisomal thiolase 2, EC 2.3.1.176
   3alpha,7alpha,12alpha-Trihydroxy-5beta-24-oxocholestanoyl-CoA + CoA -> Choloyl-CoA + Propanoyl-CoA  (peroxisome)
   Genes: 6342.1

29. bile acid Coenzyme A: amino acid N-acyltransferase, EC 2.3.1.65
   Choloyl-CoA + Taurine -> CoA + taurocholic acid  (peroxisome)
   Genes: 570.1

30. bile acid Coenzyme A: amino acid N-acyltransferase, EC 2.3.1.65
   Choloyl-CoA + Glycine -> CoA + glycocholate  (peroxisome)
   Genes: 570.1

31. aldo-keto reductase family 1, member D1 (delta 4-3-ketosteroid-5-beta-reductase), EC 1.3.99.6
   H+ + NADPH + 7alpha,12alpha-Dihydroxycholest-4-en-3-one -> NADP+ + 7alpha,12alpha-Dihydroxy-5beta-cholestan-3-one  (cytoplasm)
   Genes: 6718.1

32. aldo-keto reductase family 1, member C4 (chlordecone reductase; 3-alpha hydroxysteroid dehydrogenase, type I; dihydrodiol dehydrogenase 4), EC 1.1.1.50
   H+ + NADH + 7alpha,12alpha-Dihydroxy-5beta-cholestan-3-one -> NAD+ + 3alpha,7alpha,12alpha-Trihydroxy-5beta-cholestane  (cytoplasm)
   Genes: 1109.1

33. cytochrome P450, family 46, subfamily A, polypeptide 1, EC 1.14.13.98
   Cholesterol + H+ + NADPH + O2 -> H2O + NADP+ + 24-Hydroxycholesterol  (endoplasmic_reticulum)
   Genes: 10858.1

34. oxysterol 7-alpha-hydroxylase, EC 1.14.13.99
   H+ + NADPH + O2 + 24-Hydroxycholesterol -> H2O + NADP+ + 7-alpha,24(S)-Dihydroxycholesterol  (endoplasmic_reticulum)
   Genes: 51302.1

35. 5-beta-cytochrome P450, family 27, subfamily A, polypeptide 1, EC 1.14.13.15
   H+ + NADPH + O2 + 3alpha,7alpha-Dihydroxy-5beta-cholestane -> H2O + NADP+ + 3alpha,7alpha,26-Trihydroxy-5beta-cholestane  (mitochondrion)
   Genes: 1593.1

36. 5-beta-cytochrome P450, family 27, subfamily A, polypeptide 1
   H+ + NADPH + O2 + 3alpha,7alpha,26-Trihydroxy-5beta-cholestane -> 2 H2O + NADP+ + 3alpha,7alpha-Dihydroxy-5beta-cholestan-26-al  (mitochondrion)
   Genes: 1593.1

37. Cytochrome P450 27, EC 1.14.13.15
   NADPH + O2 + 3alpha,7alpha-Dihydroxy-5beta-cholestan-26-al -> 3alpha,7alpha-Dihydroxy-5beta-cholestanate + H2O + NADP+  (mitochondrion)
   Genes: 1593.1

Genes: 9420.1, 1593.1, 8309.1, 1581.1, 570.1, 23600.1, 23600.2, 51302.1, 6342.1, 80270.1, 6718.1, 1582.1, 1109.1, 9023.1, 3295.1, 11001.1, 10858.1